Glycolysis in Lactococcus lactis subsp. lactis (Streptococcus lactis)

Class: Carbohydrate degradation

Sub-pathway: D-glyceraldehyde 3-phosphate and glycerone phosphate from D-glucose
Step 3 of 4: ATP-dependent 6-phosphofructokinase, gene pfkA, UniProt P0DOB6, EC 2.7.1.11
  beta-D-fructose 6-phosphate + ATP = beta-D-fructose 1,6-bisphosphate + ADP + H(+) [RHEA:16109] PMID:6218377
  Cofactors: Mg(2+)
  Regulation: Allosterically activated by ADP and other diphosphonucleosides, and allosterically inhibited by phosphoenolpyruvate.
  Location: Cytoplasm
  Evidence for the pathway: by sequence model
Step 3 of 4: ATP-dependent 6-phosphofructokinase, gene pfkA, UniProt P0DOB7, EC 2.7.1.11
  beta-D-fructose 6-phosphate + ATP = beta-D-fructose 1,6-bisphosphate + ADP + H(+) [RHEA:16109]
  Cofactors: Mg(2+)
  Regulation: Allosterically activated by ADP and other diphosphonucleosides, and allosterically inhibited by phosphoenolpyruvate.
  Location: Cytoplasm
  Function: Catalyzes the phosphorylation of D-fructose 6-phosphate to fructose 1,6-bisphosphate by ATP, the first committing step of glycolysis.
  Evidence for the pathway: by sequence model
